DDX5 and DDX17—multifaceted proteins in the regulation of tumorigenesis and tumor progression
DDX5 and DDX17—multifaceted proteins in the regulation of tumorigenesis and tumor progression. Kun Xu, et al. Front Oncol. 2022;12:943032. PMC9382309, F6

DDX17 participates in the YAP signaling pathway to increase the stemness of cancer stem-like cells and to promote tumorigenesis and tumor progression. In tumor cells, that is, at low density, YAP is located in the nucleus and serves as a transcription-assisted activator to promote cell proliferation. Under hypoxic conditions, K190 on DDX17 undergoes K63 ubiquitination by the E3 ligase HectH9. YAP binds to and isolates ubiquitinated DDX17, dissociating it from the Drosha-DGCR8 complex to block the biosynthesis of antitumor stem microRNAs (miRNAs). Meanwhile, ubiquitinated DDX17 forms a YAP-DDX17-p300 complex, leading to the acetylation of histone 3 lysine 56 (H3K56) to activate cancer-related gene transcription, resulting in increased stemness of cancer stem-like cells.

Text mining of the figure suggests these Homo sapiens genes: CDH1, DDX17, DROSHA, DGCR8
Text mining of the figure suggests these Mus musculus genes: Cdh1, Ddx17, Drosha, Dgcr8
